phosphatidylinositol dimannoside
organism not stated, Comparative Toxicogenomics Database, MeSH C054977

Phosphatidylinositol dimannoside analog binds to protein:
- LY96 (PMID 21936536)

Interactions in context:
- phosphatidylinositol dimannoside analog inhibits the reaction [Lipopolysaccharides promotes the reaction [TLR4 protein binds to LY96 protein]] (PMID 21936536)
